# TMEM55A, transmembrane protein 55A (Macaca mulatta)

Lipid-related gene in the LIPID MAPS Proteome Database (LMP014972). Gene ID 696779. UniProt F7AAJ6.

Alternate names: type 2 phosphatidylinositol 4,5-bisphosphate 4-phosphatase;
Map Location: chromosome:8
GO component: integral component of membrane (IEA)
Domains: Transmembrane_protein_55A/B